Source: MiMeDB, the Microbial Metabolites Database

Reactions (main precursor => main product):
(2E)-oct-2-enedioic acid => N-[(2E)-Oct-2-enedioyl]-4R-hydroxysphinganine; enzyme: Alkaline ceramidase YPC1; found in 1 microbe, among them Saccharomyces cerevisiae; source RHEA
octanoic acid => N-Octanoyl-4R-hydroxysphinganine; enzyme: Alkaline ceramidase YPC1; found in 1 microbe, among them Saccharomyces cerevisiae; source RHEA
1-heptadecanoyl-2-(9Z)-octadecenoyl-sn-glycero-3-phosphate => (9Z)-octadecenoic acid; enzyme: Lipid droplet phospholipase 1; found in 1 microbe, among them Saccharomyces cerevisiae; source RHEA
1-heptadecanoyl-2-dodecanoyl-sn-glycero-3-phosphate => 1-heptadecanoyl-sn-glycero-3-phosphate; enzyme: Lipid droplet phospholipase 1; found in 1 microbe, among them Saccharomyces cerevisiae; source RHEA
1-heptadecanoyl-2-hexadecanoyl-sn-glycero-3-phosphate => 1-heptadecanoyl-sn-glycero-3-phosphate; enzyme: Lipid droplet phospholipase 1; found in 1 microbe, among them Saccharomyces cerevisiae; source RHEA
1-heptadecanoyl-2-octadecanoyl-sn-glycero-3-phosphate => 1-heptadecanoyl-sn-glycero-3-phosphate; enzyme: Lipid droplet phospholipase 1; found in 1 microbe, among them Saccharomyces cerevisiae; source RHEA
1-heptadecanoyl-2-tetradecanoyl-sn-glycero-3-phosphate => 1-heptadecanoyl-sn-glycero-3-phosphate; enzyme: Lipid droplet phospholipase 1; found in 1 microbe, among them Saccharomyces cerevisiae; source RHEA
1,2-Dioctanoyl-sn-glycero-3-phosphate => 1-Dioctanoyl-sn-glycero-3-phosphate; enzyme: Lipid droplet phospholipase 1; found in 1 microbe, among them Saccharomyces cerevisiae; source RHEA
PA(18:1(9Z)/18:1(11Z)) => cis‐Vaccenic acid; enzyme: Lipid droplet phospholipase 1; found in 1 microbe, among them Saccharomyces cerevisiae; source RHEA
(3E,5Z)-dodecadienoyl-CoA => (3E,5Z)-dodecadienoic acid; enzyme: Thioesterase 1/protease 1/lysophospholipase L1; found in 5 microbes, among them Escherichia coli, Haemophilus influenzae; source RHEA
Stearoyl-CoA => Stearic acid; enzyme: Thioesterase 1/protease 1/lysophospholipase L1; found in 5 microbes, among them Escherichia coli, Haemophilus influenzae; source RHEA
Undecanoyl-CoA => Undecanoic acid; enzyme: Thioesterase 1/protease 1/lysophospholipase L1; found in 5 microbes, among them Escherichia coli, Haemophilus influenzae; source RHEA
butanoyl-CoA => butanoic acid; enzyme: Thioesterase 1/protease 1/lysophospholipase L1; found in 5 microbes, among them Escherichia coli, Haemophilus influenzae; source RHEA
Isobutyryl-CoA => Isobutyric acid; enzyme: Thioesterase 1/protease 1/lysophospholipase L1; found in 5 microbes, among them Escherichia coli, Haemophilus influenzae; source RHEA
Isovaleryl-CoA => Isovaleric acid; enzyme: Thioesterase 1/protease 1/lysophospholipase L1; found in 5 microbes, among them Escherichia coli, Haemophilus influenzae; source RHEA
Pentanoyl-CoA => pentanoic acid; enzyme: Thioesterase 1/protease 1/lysophospholipase L1; found in 5 microbes, among them Escherichia coli, Haemophilus influenzae; source RHEA
Propionyl-CoA => Propionic acid; enzyme: Thioesterase 1/protease 1/lysophospholipase L1; found in 5 microbes, among them Escherichia coli, Haemophilus influenzae; source RHEA
(S)-3-Hydroxybutanoyl-CoA => (S)-3-hydroxybutanoic acid; enzyme: Thioesterase 1/protease 1/lysophospholipase L1; found in 5 microbes, among them Escherichia coli, Haemophilus influenzae; source RHEA
(3Z,5E)-dodecadienoyl-CoA => (3Z,5E)-dodecadienoic acid; enzyme: Thioesterase 1/protease 1/lysophospholipase L1; found in 5 microbes, among them Escherichia coli, Haemophilus influenzae; source RHEA
3-Hydroxyoctanoyl-CoA => 3-Hydroxyoctanoic acid; enzyme: Thioesterase 1/protease 1/lysophospholipase L1; found in 5 microbes, among them Escherichia coli, Haemophilus influenzae; source RHEA
Heptanoyl-CoA => Heptanoic acid; enzyme: Thioesterase 1/protease 1/lysophospholipase L1; found in 5 microbes, among them Escherichia coli, Haemophilus influenzae; source RHEA
myristoyl-CoA => Myristic acid; enzyme: Thioesterase 1/protease 1/lysophospholipase L1; found in 5 microbes, among them Escherichia coli, Haemophilus influenzae; source RHEA
Octanoyl-CoA => octanoic acid; enzyme: Thioesterase 1/protease 1/lysophospholipase L1; found in 5 microbes, among them Escherichia coli, Haemophilus influenzae; source RHEA
pentadecanoyl-CoA => Pentadecanoic acid; enzyme: Thioesterase 1/protease 1/lysophospholipase L1; found in 5 microbes, among them Escherichia coli, Haemophilus influenzae; source RHEA
N-eicosanoylsphinganine => Arachidic acid; enzyme: Neutral ceramidase; found in 2 microbes, among them Mycobacterium tuberculosis, Saccharomyces cerevisiae; source RHEA
Arachidic acid => N-eicosanoylsphinganine; enzyme: Alkaline ceramidase YDC1; found in 1 microbe, among them Saccharomyces cerevisiae; source RHEA
PS(16:0/12:0) => 1-(9Z-octadecenoyl)-sn-glycero-3-phospho-L-serine; enzyme: Lipid droplet phospholipase 1; found in 1 microbe, among them Saccharomyces cerevisiae; source RHEA
DG(18:1(9Z)/0:0/18:1(11Z)) => Oleic acid; enzyme: Carboxylesterase Culp1; found in 3 microbes, among them Mycobacterium tuberculosis, Mycobacterium bovis; source RHEA
DG(18:1(9Z)/10:0/0:0) => Oleic acid; enzyme: Carboxylesterase Culp1; found in 3 microbes, among them Mycobacterium tuberculosis, Mycobacterium bovis; source RHEA
DG(18:1(9Z)/12:0(3-OH)/0:0) => Oleic acid; enzyme: Carboxylesterase Culp1; found in 3 microbes, among them Mycobacterium tuberculosis, Mycobacterium bovis; source RHEA
DG(18:1(9Z)/12:0/0:0) => Oleic acid; enzyme: Carboxylesterase Culp1; found in 3 microbes, among them Mycobacterium tuberculosis, Mycobacterium bovis; source RHEA
DG(16:1(9Z)/0:0/19:0) => Palmitoleic acid; enzyme: Carboxylesterase Culp1; found in 3 microbes, among them Mycobacterium tuberculosis, Mycobacterium bovis; source RHEA
DG(16:1(9Z)/10:0/0:0) => Palmitoleic acid; enzyme: Carboxylesterase Culp1; found in 3 microbes, among them Mycobacterium tuberculosis, Mycobacterium bovis; source RHEA
DG(16:1(9Z)/12:0/0:0) => Palmitoleic acid; enzyme: Carboxylesterase Culp1; found in 3 microbes, among them Mycobacterium tuberculosis, Mycobacterium bovis; source RHEA
DG(16:1(9Z)/14:0(3-OH)/0:0) => Palmitoleic acid; enzyme: Carboxylesterase Culp1; found in 3 microbes, among them Mycobacterium tuberculosis, Mycobacterium bovis; source RHEA
DG(16:1(9Z)/14:0/0:0) => Palmitoleic acid; enzyme: Carboxylesterase Culp1; found in 3 microbes, among them Mycobacterium tuberculosis, Mycobacterium bovis; source RHEA
DG(16:1(9Z)/15:0/0:0) => Palmitoleic acid; enzyme: Carboxylesterase Culp1; found in 3 microbes, among them Mycobacterium tuberculosis, Mycobacterium bovis; source RHEA
DG(22:5(7Z,10Z,13Z,16Z,19Z)/22:0/0:0) => Docosapentaenoic acid (22n-3); enzyme: Carboxylesterase Culp1; found in 3 microbes, among them Mycobacterium tuberculosis, Mycobacterium bovis; source RHEA
DG(22:5(7Z,10Z,13Z,16Z,19Z)/22:1(13Z)/0:0) => Docosapentaenoic acid (22n-3); enzyme: Carboxylesterase Culp1; found in 3 microbes, among them Mycobacterium tuberculosis, Mycobacterium bovis; source RHEA
DG(22:5(7Z,10Z,13Z,16Z,19Z)/22:2(13Z,16Z)/0:0) => Docosapentaenoic acid (22n-3); enzyme: Carboxylesterase Culp1; found in 3 microbes, among them Mycobacterium tuberculosis, Mycobacterium bovis; source RHEA
DG(22:5(7Z,10Z,13Z,16Z,19Z)/22:4(7Z,10Z,13Z,16Z)/0:0) => Docosapentaenoic acid (22n-3); enzyme: Carboxylesterase Culp1; found in 3 microbes, among them Mycobacterium tuberculosis, Mycobacterium bovis; source RHEA
DG(22:5(7Z,10Z,13Z,16Z,19Z)/22:5(4Z,7Z,10Z,13Z,16Z)/0:0) => Docosapentaenoic acid (22n-3); enzyme: Carboxylesterase Culp1; found in 3 microbes, among them Mycobacterium tuberculosis, Mycobacterium bovis; source RHEA
DG(16:1(11Z)/28:1(9Z)/0:0) => 11-hexadecenoic acid; enzyme: Carboxylesterase Culp1; found in 3 microbes, among them Mycobacterium tuberculosis, Mycobacterium bovis; source RHEA
DG(16:1(11Z)/29:0/0:0) => 11-hexadecenoic acid; enzyme: Carboxylesterase Culp1; found in 3 microbes, among them Mycobacterium tuberculosis, Mycobacterium bovis; source RHEA
DG(16:1(11Z)/30:0/0:0) => 11-hexadecenoic acid; enzyme: Carboxylesterase Culp1; found in 3 microbes, among them Mycobacterium tuberculosis, Mycobacterium bovis; source RHEA
DG(24:0/24:0/0:0) => lignoceric acid; enzyme: Carboxylesterase Culp1; found in 3 microbes, among them Mycobacterium tuberculosis, Mycobacterium bovis; source RHEA
DG(24:0/26:0/0:0) => lignoceric acid; enzyme: Carboxylesterase Culp1; found in 3 microbes, among them Mycobacterium tuberculosis, Mycobacterium bovis; source RHEA
DG(24:0/26:1(11Z)/0:0) => lignoceric acid; enzyme: Carboxylesterase Culp1; found in 3 microbes, among them Mycobacterium tuberculosis, Mycobacterium bovis; source RHEA
DG(24:0/26:1(9Z)/0:0) => lignoceric acid; enzyme: Carboxylesterase Culp1; found in 3 microbes, among them Mycobacterium tuberculosis, Mycobacterium bovis; source RHEA
DG(24:0/28:0/0:0) => lignoceric acid; enzyme: Carboxylesterase Culp1; found in 3 microbes, among them Mycobacterium tuberculosis, Mycobacterium bovis; source RHEA
DG(24:0/28:1(11Z)/0:0) => lignoceric acid; enzyme: Carboxylesterase Culp1; found in 3 microbes, among them Mycobacterium tuberculosis, Mycobacterium bovis; source RHEA
DG(24:0/28:1(9Z)/0:0) => lignoceric acid; enzyme: Carboxylesterase Culp1; found in 3 microbes, among them Mycobacterium tuberculosis, Mycobacterium bovis; source RHEA
DG(10:0(3-OH)/12:0(3-OH)/0:0) => (R)-3-Hydroxydecanoic acid; enzyme: Carboxylesterase Culp1; found in 3 microbes, among them Mycobacterium tuberculosis, Mycobacterium bovis; source RHEA
DG(10:0(3-OH)/12:0/0:0) => (R)-3-Hydroxydecanoic acid; enzyme: Carboxylesterase Culp1; found in 3 microbes, among them Mycobacterium tuberculosis, Mycobacterium bovis; source RHEA
DG(10:0(3-OH)/15:0cyclo/0:0) => (R)-3-Hydroxydecanoic acid; enzyme: Carboxylesterase Culp1; found in 3 microbes, among them Mycobacterium tuberculosis, Mycobacterium bovis; source RHEA
DG(10:0(3-OH)/16:0/0:0) => (R)-3-Hydroxydecanoic acid; enzyme: Carboxylesterase Culp1; found in 3 microbes, among them Mycobacterium tuberculosis, Mycobacterium bovis; source RHEA
DG(10:0(3-OH)/16:1(9Z)/0:0) => (R)-3-Hydroxydecanoic acid; enzyme: Carboxylesterase Culp1; found in 3 microbes, among them Mycobacterium tuberculosis, Mycobacterium bovis; source RHEA
DG(10:0(3-OH)/17:0cycw7c/0:0) => (R)-3-Hydroxydecanoic acid; enzyme: Carboxylesterase Culp1; found in 3 microbes, among them Mycobacterium tuberculosis, Mycobacterium bovis; source RHEA
DG(10:0(3-OH)/19:0cycv8c/0:0) => (R)-3-Hydroxydecanoic acid; enzyme: Carboxylesterase Culp1; found in 3 microbes, among them Mycobacterium tuberculosis, Mycobacterium bovis; source RHEA
DG(10:0(3-OH)/19:iso/0:0) => (R)-3-Hydroxydecanoic acid; enzyme: Carboxylesterase Culp1; found in 3 microbes, among them Mycobacterium tuberculosis, Mycobacterium bovis; source RHEA
DG(15:0cyclo/10:0(3-OH)/0:0) => (R)-3-Hydroxydecanoic acid; enzyme: Carboxylesterase Culp1; found in 3 microbes, among them Mycobacterium tuberculosis, Mycobacterium bovis; source RHEA
DG(17:0cycw7c/10:0(3-OH)/0:0) => (R)-3-Hydroxydecanoic acid; enzyme: Carboxylesterase Culp1; found in 3 microbes, among them Mycobacterium tuberculosis, Mycobacterium bovis; source RHEA
DG(19:0cycv8c/10:0(3-OH)/0:0) => (R)-3-Hydroxydecanoic acid; enzyme: Carboxylesterase Culp1; found in 3 microbes, among them Mycobacterium tuberculosis, Mycobacterium bovis; source RHEA
DG(19:iso/10:0(3-OH)/0:0) => (R)-3-Hydroxydecanoic acid; enzyme: Carboxylesterase Culp1; found in 3 microbes, among them Mycobacterium tuberculosis, Mycobacterium bovis; source RHEA
DG(20:4(8Z,11Z,14Z,17Z)/20:1(11Z)/0:0) => Cis-8,11,14,17-Eicosatetraenoic acid; enzyme: Carboxylesterase Culp1; found in 3 microbes, among them Mycobacterium tuberculosis, Mycobacterium bovis; source RHEA
DG(20:4(8Z,11Z,14Z,17Z)/20:4(5Z,8Z,11Z,14Z)/0:0) => Cis-8,11,14,17-Eicosatetraenoic acid; enzyme: Carboxylesterase Culp1; found in 3 microbes, among them Mycobacterium tuberculosis, Mycobacterium bovis; source RHEA
DG(20:4(5Z,8Z,11Z,14Z)/20:4(5Z,8Z,11Z,14Z)/0:0) => Cholesteryl Arachidonate, Cholesterol-Ester (20:4, Delta 5,8,11,14); enzyme: Carboxylesterase Culp1; found in 3 microbes, among them Mycobacterium tuberculosis, Mycobacterium bovis; source RHEA
DG(15:1(9Z)/18:0/0:0) => (9Z)-pentadec-9-enoic acid; enzyme: Carboxylesterase Culp1; found in 3 microbes, among them Mycobacterium tuberculosis, Mycobacterium bovis; source RHEA
DG(15:1(9Z)/18:1(11Z)/0:0) => (9Z)-pentadec-9-enoic acid; enzyme: Carboxylesterase Culp1; found in 3 microbes, among them Mycobacterium tuberculosis, Mycobacterium bovis; source RHEA
DG(15:1(9Z)/18:1(9Z)/0:0) => (9Z)-pentadec-9-enoic acid; enzyme: Carboxylesterase Culp1; found in 3 microbes, among them Mycobacterium tuberculosis, Mycobacterium bovis; source RHEA
DG(15:1(9Z)/20:0/0:0) => (9Z)-pentadec-9-enoic acid; enzyme: Carboxylesterase Culp1; found in 3 microbes, among them Mycobacterium tuberculosis, Mycobacterium bovis; source RHEA
DG(15:1(9Z)/20:1(11Z)/0:0) => (9Z)-pentadec-9-enoic acid; enzyme: Carboxylesterase Culp1; found in 3 microbes, among them Mycobacterium tuberculosis, Mycobacterium bovis; source RHEA
DG(15:1(9Z)/20:1(13Z)/0:0) => (9Z)-pentadec-9-enoic acid; enzyme: Carboxylesterase Culp1; found in 3 microbes, among them Mycobacterium tuberculosis, Mycobacterium bovis; source RHEA
DG(15:1(9Z)/22:0/0:0) => (9Z)-pentadec-9-enoic acid; enzyme: Carboxylesterase Culp1; found in 3 microbes, among them Mycobacterium tuberculosis, Mycobacterium bovis; source RHEA
DG(15:1(9Z)/22:1(11Z)/0:0) => (9Z)-pentadec-9-enoic acid; enzyme: Carboxylesterase Culp1; found in 3 microbes, among them Mycobacterium tuberculosis, Mycobacterium bovis; source RHEA
DG(15:1(9Z)/22:1(9Z)/0:0) => (9Z)-pentadec-9-enoic acid; enzyme: Carboxylesterase Culp1; found in 3 microbes, among them Mycobacterium tuberculosis, Mycobacterium bovis; source RHEA
DG(15:1(9Z)/23:1(11Z)/0:0) => (9Z)-pentadec-9-enoic acid; enzyme: Carboxylesterase Culp1; found in 3 microbes, among them Mycobacterium tuberculosis, Mycobacterium bovis; source RHEA
DG(15:1(9Z)/23:1(9Z)/0:0) => (9Z)-pentadec-9-enoic acid; enzyme: Carboxylesterase Culp1; found in 3 microbes, among them Mycobacterium tuberculosis, Mycobacterium bovis; source RHEA
DG(15:1(9Z)/24:0/0:0) => (9Z)-pentadec-9-enoic acid; enzyme: Carboxylesterase Culp1; found in 3 microbes, among them Mycobacterium tuberculosis, Mycobacterium bovis; source RHEA

Reaction type: Hydrolysis